Reaction: CDP-diacylglycerol:L-serine 3-phosphatidyltransferase
KEGG reaction R01800

## Equation
CDP-diacylglycerol + L-Serine <=> CMP + Phosphatidylserine

## Compounds
CMP (C00055, C9H14N3O8P)
L-Serine (C00065, C3H7NO3)
CDP-diacylglycerol (C00269, C14H19N3O15P2R2)
Phosphatidylserine (C02737, C8H12NO10PR2)

## Substrate-product pairs
CMP / CDP-diacylglycerol (RC00002)
L-Serine / Phosphatidylserine (RC00017)
CDP-diacylglycerol / Phosphatidylserine (RC02795)

## Pathways
Glycine, serine and threonine metabolism (map00260)
Glycerophospholipid metabolism (map00564)
Metabolic pathways (map01100)
Biosynthesis of secondary metabolites (map01110)

## Modules
Phosphatidylethanolamine (PE) biosynthesis, PA => PS => PE (M00093)

## Enzymes
CDP-diacylglycerol---serine O-phosphatidyltransferase (EC 2.7.8.8)

## Orthologs
CDP-diacylglycerol---serine O-phosphatidyltransferase (pssA, K00998): E. coli pssA
CDP-diacylglycerol---serine O-phosphatidyltransferase (CHO1, pssA, K17103): budding yeast CHO1

## Cross-references
RHEA: 16916
